MNXR181456: alcohol dehydrogenase [NAD(P)+]

Reaction: 5-octacosenal (MNXM38275) + NADPH (MNXM738702) = NADP(+) (MNXM5) + octacosan-1-ol (MNXM65274)
Not balanced or not checked.
Compounds:
- 5-octacosenal (MNXM38275; metacycM:CPD-7913), C28H54O, charge 0, SMILES CCCCCCCCCCCCCCCCCCCCCC/C=C/CCCC=O
- NADPH (MNXM738702; chebi:57783), C21H26N7O17P3, charge -4, SMILES NC(=O)C1=CN([C@@H]2O[C@H](COP(=O)([O-])OP(=O)([O-])OC[C@H]3O[C@@H](N4C=NC5=C4N=CN=C5N)[C@H](OP(=O)([O-])[O-])[C@@H]3O)[C@@H](O)[C@H]2O)C=CC1
- NADP(+) (MNXM5; chebi:58349), C21H25N7O17P3, charge -3, SMILES NC(=O)C1=CC=C[N+]([C@@H]2O[C@H](COP(=O)([O-])OP(=O)([O-])OC[C@H]3O[C@@H](N4C=NC5=C4N=CN=C5N)[C@H](OP(=O)([O-])[O-])[C@@H]3O)[C@@H](O)[C@H]2O)=C1
- octacosan-1-ol (MNXM65274; chebi:28243), C28H58O, charge 0, SMILES CCCCCCCCCCCCCCCCCCCCCCCCCCCCO
EC numbers: 1.1.1.71 (alcohol dehydrogenase [NAD(P)(+)])

The same reaction in each source database:
- ModelSEED rxn36127 (alcohol dehydrogenase [NAD(P)+]; ALCOHOL-DEHYDROGENASE-NADP+-RXN.c.metaexp.CPD-7872_CPD-7913_NADP_NADPH; alcohol dehydrogenase [NAD(P)]; alcohol:NAD(P)+ oxidoreductase; aldehyde reductase (NADPH/NADH); retinal reductase): NADP + Octacosanol = NADPH + 3 H+ + 5-octacosenal
